Reaction catalysed:
- L-phenylalanine = (S)-3-amino-3-phenylpropanoate
Rhea reactions: L-phenylalanine = (S)-3-amino-3-phenylpropanoate (RHEA:34527)

This is EC 5.4.3.11, phenylalanine aminomutase (D-beta-phenylalanine forming).
Class: Isomerases (EC 5.-.-.-) > Intramolecular transferases (EC 5.4.-.-) > Transferring amino groups (EC 5.4.3.-)
Comments:
- The enzyme from the bacterium Pantoea agglomerans produces D-beta-phenylalanine, an intermediate in the biosynthesis of the polyketide non-ribosomal antibiotic andrimid. cf. EC 5.4.3.10.
